A compound

Properties:
  Formula: C30H50O
  Exact mass: 426.3862
  Mol weight: 426.72

Reactions:
  Squalene + FAD + H2O <=> this compound + FADH2 (R11401, EC 1.17.8.1)
  Presqualene diphosphate + H2O <=> this compound + Diphosphate (R11410, EC 4.2.3.156)

This compound is Hydroxysqualene.
KEGG compound C21116
Also called: 12-Hydroxysqualene

Cross-references:
  PubChem: 312642085
